Pathway figure: Propagation of Tau mediated by microglia
Paper: Role of dietary fatty acids in microglial polarization in Alzheimer’s disease. Smita Eknath Desale, et al. J Neuroinflammation. 2020;17:93. PMC7093977, F4

Caption: Propagation of Tau mediated by microglia. Tau is a microtubule-associated protein, stabilizes microtubule, and supports cargo transport. On abnormal hyperphosphorylation, Tau protein detaches from the microtubule and aggregates in the form of oligomers to further accumulate in the form of neurofibrillary tangles inside the neuron. The aggregated Tau protein, especially oligomers, has the tendency to spread within the neuron and cause template-dependent misfolding of normal Tau protein which is called seeding effect of Tau. One of the mechanisms for the spreading of Tau is exosome-mediated spreading. Exosomes are further taken up by microglia, which can either undergo degradation pathway or can be re-released in the brain environment enhancing Tau propagation. Due to the presence of aggregated Tau protein, microglia become activated and influence the inflammatory response through cytokine secretion (IL-1β, IL-6, TNF-α). The inflammatory cytokines enhance Tau pathology by reciprocating enhancement of expression of phosphorylation-dependent kinases CDK5 and GSK-3β in neuron increasing Tau hyperphosphorylation. Dietary omega-3 fatty acids repress the inflammatory response by enhancing the synthesis of lipid mediator’s resolvins and protectins by microglia. We hypothesize that the lipid mediators can resolve the inflammatory phase and hence can reduce Tau pathology by decreasing expression of Tau phosphorylating kinases
